One subsystem of iSDY_1059, a genome-scale metabolic model of Shigella dysenteriae Sd197: 36 reactions and 35 genes.

1. Acetylornithine deacetylase, EC 3.5.1.16, 3.5.1.14
   N2-Acetyl-L-ornithine + H2O => Acetate + Ornithine  (cytosol)
   Genes: argE

2. Ornithine carbamoyltransferase, EC 2.1.3.3
   Carbamoyl phosphate + Ornithine <=> L-Citrulline + H+ + Phosphate  (cytosol)
   Genes: argI

3. Argininosuccinate synthase, EC 6.3.4.5
   L-Aspartate + ATP + L-Citrulline => AMP + N(omega)-(L-Arginino)succinate + H+ + Diphosphate  (cytosol)
   Genes: argG

4. Argininosuccinate lyase, EC 4.3.2.1
   N(omega)-(L-Arginino)succinate <=> L-Arginine + Fumarate  (cytosol)
   Genes: argH

5. Arginine decarboxylase, EC 4.1.1.19
   L-Arginine + H+ => Agmatine + CO2  (cytosol)
   Genes: adiA

6. Agmatinase, EC 3.5.3.11
   Agmatine + H2O => Putrescine + Urea  (cytosol)
   Genes: speB

7. Putrescine Transaminase, EC 2.6.1.29, 2.6.1.82
   2-Oxoglutarate + Putrescine => 4-Aminobutanal + L-Glutamate  (cytosol)
   Genes: patA

8. Aminobutyraldehyde dehydrogenase, EC 1.2.1.19, 1.2.1.3, 1.2.1.-
   4-Aminobutanal + H2O + Nicotinamide adenine dinucleotide => 4-Aminobutanoate + 2 H+ + Nicotinamide adenine dinucleotide - reduced  (cytosol)
   Genes: SDY_1730

9. 4-aminobutyrate transaminase, EC 2.6.1.19
   4-Aminobutanoate + 2-Oxoglutarate => L-Glutamate + Succinic semialdehyde  (cytosol)
   Genes: puuE

10. N-acetylglutamate synthase, EC 2.3.1.1
   Acetyl-CoA + L-Glutamate => N-Acetyl-L-glutamate + Coenzyme A + H+  (cytosol)
   Genes: argA

11. Acetylglutamate kinase, EC 2.7.2.8
   N-Acetyl-L-glutamate + ATP => N-Acetyl-L-glutamyl 5-phosphate + ADP  (cytosol)
   Genes: argB

12. N-acetyl-g-glutamyl-phosphate reductase, EC 1.2.1.38
   N-Acetyl-L-glutamate 5-semialdehyde + Nicotinamide adenine dinucleotide phosphate + Phosphate <=> N-Acetyl-L-glutamyl 5-phosphate + H+ + Nicotinamide adenine dinucleotide phosphate - reduced  (cytosol)
   Genes: argC

13. Acetylornithine transaminase, EC 2.6.1.11
   N2-Acetyl-L-ornithine + 2-Oxoglutarate <=> N-Acetyl-L-glutamate 5-semialdehyde + L-Glutamate  (cytosol)
   Genes: astC or argD

14. N-acetylornithine deacetylase
   N-Acetyl-L-glutamate 5-semialdehyde + H2O => Acetate + L-Glutamate 5-semialdehyde  (cytosol)
   Genes: argE

15. L-glutamate 5-semialdehyde dehydratase (spontaneous)
   L-Glutamate 5-semialdehyde => 1-Pyrroline-5-carboxylate + H2O + H+  (cytosol)
   Genes: none (spontaneous)

16. Pyrroline-5-carboxylate reductase, EC 1.5.1.2
   1-Pyrroline-5-carboxylate + 2 H+ + Nicotinamide adenine dinucleotide phosphate - reduced => Nicotinamide adenine dinucleotide phosphate + L-Proline  (cytosol)
   Genes: proC

17. Glutamate 5-kinase, EC 2.7.2.11
   ATP + L-Glutamate => ADP + L-Glutamate 5-phosphate  (cytosol)
   Genes: proB

18. Glutamate-5-semialdehyde dehydrogenase, EC 1.2.1.41
   L-Glutamate 5-phosphate + H+ + Nicotinamide adenine dinucleotide phosphate - reduced => L-Glutamate 5-semialdehyde + Nicotinamide adenine dinucleotide phosphate + Phosphate  (cytosol)
   Genes: proA

19. 2-keto-4-methylthiobutyrate transamination, EC 2.6.1.57, 2.6.1.5
   2-keto-4-methylthiobutyrate + L-Glutamate => 2-Oxoglutarate + L-Methionine  (cytosol)
   Genes: tyrB

20. Succinylornithine transaminase, EC 2.6.1.81
   2-Oxoglutarate + N2-Succinyl-L-ornithine => L-Glutamate + N2-Succinyl-L-glutamate 5-semialdehyde  (cytosol)
   Genes: astC

21. Succinylglutamic semialdehyde dehydrogenase, EC 1.2.1.71
   H2O + Nicotinamide adenine dinucleotide + N2-Succinyl-L-glutamate 5-semialdehyde => 2 H+ + Nicotinamide adenine dinucleotide - reduced + N2-Succinyl-L-glutamate  (cytosol)
   Genes: SDY_1531

22. Succinylglutamate desuccinylase, EC 3.5.1.96
   H2O + N2-Succinyl-L-glutamate => L-Glutamate + Succinate  (cytosol)
   Genes: ydjS

23. Succinate-semialdehyde dehydrogenase (NAD), EC 1.2.1.16, 1.2.1.24
   H2O + Nicotinamide adenine dinucleotide + Succinic semialdehyde => 2 H+ + Nicotinamide adenine dinucleotide - reduced + Succinate  (cytosol)
   Genes: SDY_1632

24. Succinate-semialdehyde dehydrogenase (NADP), EC 1.2.1.79, 1.2.1.16
   H2O + Nicotinamide adenine dinucleotide phosphate + Succinic semialdehyde => 2 H+ + Nicotinamide adenine dinucleotide phosphate - reduced + Succinate  (cytosol)
   Genes: SDY_1632

25. Spermidine synthase, EC 2.5.1.16
   S-Adenosylmethioninamine + Putrescine => 5-Methylthioadenosine + H+ + Spermidine  (cytosol)
   Genes: speE

26. Methylthioadenosine nucleosidase, EC 3.2.2.9, 3.2.2.16
   5-Methylthioadenosine + H2O => 5-Methylthio-D-ribose + Adenine  (cytosol)
   Genes: pfs

27. Glutathionylspermidine synthetase, EC 6.3.1.8, 6.3.1.9
   ATP + Reduced glutathione + Spermidine => ADP + Glutathionylspermidine + H+ + Phosphate  (cytosol)
   Genes: gsp

28. Glutathionylspermidine amidase, EC 3.5.1.-, 3.5.1.78
   Glutathionylspermidine + H2O => Reduced glutathione + Spermidine  (cytosol)
   Genes: gsp

29. Arginine succinyltransferase, EC 2.3.1.109
   L-Arginine + Succinyl-CoA => Coenzyme A + H+ + N2-Succinyl-L-arginine  (cytosol)
   Genes: SDY_1530

30. Succinylarginine dihydrolase, EC 3.5.3.23
   2 H2O + 2 H+ + N2-Succinyl-L-arginine => CO2 + 2 Ammonium + N2-Succinyl-L-ornithine  (cytosol)
   Genes: SDY_1532

31. Ornithine Decarboxylase, EC 4.1.1.17
   H+ + Ornithine => CO2 + Putrescine  (cytosol)
   Genes: speC

32. Adenosylmethionine decarboxylase, EC 4.1.1.50
   S-Adenosyl-L-methionine + H+ => S-Adenosylmethioninamine + CO2  (cytosol)
   Genes: speD

33. Aminopropylcadaverine synthase, EC 2.5.1.16
   1,5-Diaminopentane + S-Adenosylmethioninamine => 5-Methylthioadenosine + H+ + N-3-aminopropyl-1,5-diaminopentane  (cytosol)
   Genes: speE

34. Aminopeptidase (pro-gly)
   H2O + L-Prolinylglycine => Glycine + L-Proline  (cytosol)
   Genes: pepA or pepD or pepB or pepN

35. Carbamoyl-phosphate synthase (glutamine-hydrolysing), EC 6.3.5.5
   2 ATP + L-Glutamine + H2O + Bicarbonate => 2 ADP + Carbamoyl phosphate + L-Glutamate + 2 H+ + Phosphate  (cytosol)
   Genes: carA and carB

36. Arginine decarboxylase, EC 4.1.1.19
   L-Arginine + H+ => Agmatine + CO2  (periplasm)
   Genes: speA

Subsystem: Arginine and Proline Metabolism